Relations of Homo sapiens HMGCS2 in HumanCyc, through Pathway Commons
The pairs below are inferred automatically from reactions and complexes. Any citations are for those, not for the pair itself.

HMGCS2 catalyses a step that follows the step catalysed by AACS [PMID 1358203, 7893153, 10843999, 12623130]; ABHD14B [PMID 7893153, 31478652]; ACAA1 [PMID 6766863, 7893153, 11330072]; ACAA2 [PMID 7649996, 7775433, 7893153, 7923814, 9469587, 9568246 and 10 more]; ACLY [PMID 1358203, 2295639, 7893153, 22718913]; ACSS1 [PMID 4326157, 7893153, 11150295, 11479731, 16788062, 17762044]; ACSS2 [PMID 1358203, 7893153, 10843999, 12623130]; ACSS3 [PMID 7893153, 11479731, 16788062, 17762044]; ALDH1B1 [PMID 7893153]; ALDH3A1 [PMID 7893153]; ALDH3B1 [PMID 7893153]; ALDH3B2 [PMID 7893153]; ALDH6A1 [PMID 1527093, 6418146, 7893153, 10947204]; HADHB [PMID 1550553, 7649996, 7775433, 7893153, 7923814, 9469587 and 13 more]; MLYCD [PMID 1358203, 7893153, 10455107, 12123667, 12955715]; OXCT1 [PMID 6016620, 7893153, 8751852, 10964512, 11479731, 11756565]; SCP2 [PMID 7893153, 10706581].
HMGCS2 catalyses a step that precedes the step catalysed by AACS [PMID 1358203, 7893153, 10843999, 12623130]; ABHD14B [PMID 7893153, 31478652]; ACAA1 [PMID 6766863, 7893153, 11330072]; ACAA2 [PMID 7649996, 7775433, 7893153, 7923814, 9469587, 9568246 and 10 more]; ACLY [PMID 1358203, 2295639, 7893153, 22718913]; ACSBG1 [PMID 7893153]; ACSBG2 [PMID 1358203, 7893153, 16868315, 17762044]; ACSF3 [PMID 7893153, 11479731, 15469937, 17762044, 21846720]; ACSL1 [PMID 1358203, 1531127, 7893153, 9784915, 10479480, 10548543 and 3 more]; ACSL3 [PMID 1358203, 1531127, 7893153, 9784915, 10479480, 10675551 and 2 more]; ACSL6 [PMID 7893153, 15655248]; ACSM1 [PMID 3297476, 7893153, 10434065, 11470804, 11479731, 12616642]; ACSM3 [PMID 7893153]; ACSM4 [PMID 3705620, 5862532, 7893153, 10434065, 11479731, 12616642]; ACSM5 [PMID 3705620, 5862532, 7893153, 10434065, 11479731, 12616642]; ACSM6 [PMID 7893153]; ACSS1 [PMID 4326157, 7893153, 11150295, 11479731, 16788062, 17762044]; ACSS2 [PMID 1358203, 7893153, 10843999, 12623130]; ACSS3 [PMID 7893153, 11479731, 16788062, 17762044]; ALDH1B1 [PMID 7893153]; ALDH3A1 [PMID 1358203, 6884990, 7893153, 12810727]; ALDH3B1 [PMID 1358203, 6884990, 7893153, 12810727]; ALDH3B2 [PMID 1358203, 6884990, 7893153, 12810727]; ALDH6A1 [PMID 1527093, 6418146, 7893153, 10947204, 11479731]; BCKDHA [PMID 1429740, 2188967, 2365818, 2914958, 3718468, 7893153 and 6 more].
HMGCS2 catalyses a step that precedes the step catalysed by BCKDHB [PMID 1429740, 2188967, 2365818, 2699399, 2914958, 3718468 and 8 more]; CPT1A [PMID 44, 1358203, 3955080, 7551818, 7893153, 7977144 and 31 more]; CPT1B [PMID 44, 1358203, 3955080, 7551818, 7893153, 7977144 and 31 more]; CPT1C [PMID 44, 1358203, 3955080, 7551818, 7893153, 7977144 and 30 more]; CPT2 [PMID 44, 1358203, 1528846, 1988962, 3955080, 7551818 and 35 more]; DBT [PMID 1429740, 2188967, 2365818, 2914958, 3718468, 7893153 and 6 more]; DHTKD1 [PMID 2188967, 7893153, 9727038, 11479731, 11752427, 15946682 and 1 more]; DLD [PMID 1429740, 1542694, 2188967, 2365818, 2914958, 3174635 and 17 more]; HADHB [PMID 1550553, 7639525, 7649996, 7775433, 7893153, 7923814 and 12 more]; SCP2 [PMID 7893153, 10706581]; SLC27A2 [PMID 1358203, 7893153, 10198260, 11591435, 16357361, 16868315 and 3 more]; SLC27A4 [PMID 9, 2009, 1358203, 7893153, 10518211, 12856180 and 6 more]; SLC27A5 [PMID 1358203, 7893153, 16357361, 16868315, 17495600, 17901542].